Reaction: NAD+ + Epitestosterone <-> NADH + H+ + Androst-4-ene-3,17-dione (SABIO-RK)
MetaNetX Reaction: MNXR131734

Mus musculus: 3(or 17)alpha-hydroxysteroid dehydrogenase (EC 1.1.1.209), Akr1c21 (Q91WR5). Source: Characterization of two isoforms of mouse 3(17)alpha-hydroxysteroid dehydrogenases of the aldo-keto reductase family (PMID 15577209).
  NAD+ + Epitestosterone => NADH + H+ + Androst-4-ene-3,17-dione; tissue kidney; rate law Michaelis-Menten; recombinant; pH 7, 25 °C; kcat/Km(NAD+) 166.7 M^-1 s^-1, Km(NAD+) 0.00158 M